A lipid-related gene of Macaca mulatta (LIPID MAPS Proteome Database).

Summary: predicted to bind b-catenin; may play a role in calcuim-dependent cell-cell adhesion [RGD, Feb 2006]

Name of this entry: Fat1, FAT atypical cadherin 1 (Macaca mulatta).